Reaction: H2O + N-Cyclopropylammelide <-> Cyanuric acid + Cyclopropylamine (SABIO-RK)
Pathways: Atrazine degradation; Microbial metabolism in diverse environments
KEGG Reaction: R06972